Caption: Metabolic pathway design for the biosynthesis of limonene from isopentenol isomers in engineered Chlamydomonas reinhardtii. The fluorescent protein fusions allowed direct screening for expressing strains by using a microplate reader. AtIPK: Arabidopsis thaliana isopentenyl phosphate kinase; CFP: mCerulean3 (cyan) fluorescent protein; DMAPP: dimethylallyl diphosphate; GPP: geranyl diphosphate; GPPs: GPP synthase; IDI: diphosphate isomerase; IP: isopentenyl monophosphate; IPP: isopentenyl pyrophosphate; IUP: isopentenol utilization pathway; MsLS: Mentha spicata limonene synthase; RFP: mRuby2 (red) fluorescent protein; ScCK: Saccharomyces cerevisiae choline kinase; YFP: mVenus (yellow) fluorescent protein.
Paper: Metabolic Engineering of the Isopentenol Utilization Pathway Enhanced the Production of Terpenoids in Chlamydomonas reinhardtii. Mei-Li Zhao, et al. Mar Drugs. 2022 Sep;20(9):577. PMC9505001, F1
Pathway figure: Metabolic Engineering of the Isopentenol Utilization Pathway Enhanced the Production of Terpenoids in Chlamydomonas reinhardtii
